3-deoxy-D-manno-octulosonate biosynthesis in Shewanella sp. (strain ANA-3)

Class: Carbohydrate biosynthesis

Sub-pathway: 3-deoxy-D-manno-octulosonate from D-ribulose 5-phosphate
Step 2 of 3: 2-dehydro-3-deoxyphosphooctonate aldolase, gene kdsA (Shewana3_0775), UniProt A0KT94, EC 2.5.1.55
  D-arabinose 5-phosphate + phosphoenolpyruvate + H2O = 3-deoxy-alpha-D-manno-2-octulosonate-8-phosphate + phosphate [RHEA:14053]
  Location: Cytoplasm
  Evidence for the pathway: by sequence model
